CCR2 (chemokine (C-C motif) receptor 2)
Signalling relations curated in SPIKE. Organism: Homo sapiens.

Member of: Rhodopsin-gamma (family)